Target: Plasmodium falciparum Niemann-Pick type C1-related protein
Class: protein
Family: Transporters (Plasmodium spp.)

Ligands:
1. MMV009108 (pEC50 6.3; plasmodium falciparum 3d7; PMID 30888318)